Pilocarpine
KEGG compound C07474

Properties:
* Formula: C11H16N2O2
* Exact mass: 208.1212
* Mol weight: 208.2569

Reactions:
* L-Histidine <=> Pilocarpine (R08413)

Pathways:
* Biosynthesis of alkaloids derived from histidine and purine (map01065)
* Biosynthesis of secondary metabolites (map01110)

Classification:
* Phytochemical compounds > Alkaloids > Alkaloids derived from histidine > Imidazole alkaloids

Comment:
* Same as: D00525

Cross-references:
* CAS: 92-13-7
* PubChem: 9677
* ChEBI: 8207
* KNApSAcK: C00002355
* PDB-CCD: 9PL[PDBj]
* 3DMET: B02121
* NIKKAJI: J9.328I
